Pathway figure: Graphical abstract
Paper: NOTCH1 signaling promotes protein stability of HER3 through the AKT pathway in squamous cell carcinoma of head and neck. Yi-Ping Wang, et al. Oncogenesis. 2021 Aug;10(8):59. PMC8408252, F5

Caption: Schematic illustration shows the working model of NOTCH1 regulation of HER3 protein. Functional NOTCH1 signaling suppresses the phosphorylation of AKT serine 473, which inactivates the deubiquitinating enzyme USP8. Activated USP8 then deceases the polyubiquitination of HER3, preventing proteasomal degradation of HER3 protein (left). When loss of function of NOTCH1 occurs, phosphorylation of AKT is increased, and the activity of USP8 is subsequently down-regulated. Once the deubiquitination is suppressed, the poly-ubiquitinated HER3 protein is subject to proteasomal degradation (right).
